Relations of Homo sapiens H2AC17 in PhosphoSitePlus, through Pathway Commons

H2AC17 has its phosphorylation controlled by BUB1 [PMID 18669648, 20068231, 20929775, 21712546, 22071147, 22099307 and 12 more]; CSNK2A1 [PMID 34532094]; DCAF1 [PMID 18669648, 20068231, 20929775, 21712546, 22071147, 22099307 and 12 more]; RPS6KA5 [PMID 15010469, 16319397, 21406692, 28784805]; TRPM6 [PMID 15010469, 16319397, 21406692, 28784805]; VRK1 [PMID 18669648, 20068231, 20929775, 21712546, 22071147, 22099307 and 12 more].